Drug: Clocortolone (INN)
KEGG drug D07719

Properties
Formula: C22H28ClFO4
Exact mass: 410.1660
Mol weight: 410.90

Efficacy
Anti-inflammatory, Glucocorticoid receptor agonist

Targets
NR3C1 (GR)

Pathways of the targets
Neuroactive ligand-receptor interaction (hsa04080)

Class
Anti-inflammatory
DG01955  Corticosteroid
DG02068  Glucocorticoid

Classification
Anatomical Therapeutic Chemical (ATC) classification > D DERMATOLOGICALS > D07 CORTICOSTEROIDS, DERMATOLOGICAL PREPARATIONS > D07A CORTICOSTEROIDS, PLAIN > D07AB Corticosteroids, moderately potent (group II) > D07AB21 Clocortolone
Drug groups > Anti-inflammatory > DG01955  Corticosteroid > DG02068  Glucocorticoid > DG00416  Clocortolone
Target-based classification of drugs > Nuclear receptors > Estrogen like receptors > 3-Ketosteroid receptor > NR3C1 (GR)

Comment
ATC code: D07AB21
Chemical structure group: DG00416
Product (DG00416): D02287<US>

Cross-references
CAS: 4828-27-7
PubChem: 51092015
ChEBI: 59582
LigandBox: D07719
NIKKAJI: J106.513K
